A drug

Properties:
  Formula: C20H22N2O5
  Exact mass: 370.1529
  Mol weight: 370.40

Efficacy:
  Anti-inflammatory, BET inhibitor

Targets:
  BRD2
  BRD3
  BRD4
  BRDT

Name of this drug: Apabetalone (USAN/INN)
KEGG drug D11131

Classification:
  Target-based classification of drugs > Protein kinases > Serine/threonine kinases > Other > BRD2
  Target-based classification of drugs > Protein kinases > Serine/threonine kinases > Other > BRD3
  Target-based classification of drugs > Protein kinases > Serine/threonine kinases > Other > BRD4
  Target-based classification of drugs > Protein kinases > Serine/threonine kinases > Other > BRDT

Comment:
  Treatment of atherosclerosis and cardiovascular disease

Cross-references:
  CAS: 1044870-39-4
  PubChem: 376219055
  ChEBI: 235514
  PDB-CCD: 1K0[PDBj]
